peregrinol diphosphate (cpd37837) in ModelSEED biochemistry

formula C20H35O8P2, charge -3; SMILES C/C(=C\COP(=O)([O-])OP(=O)([O-])[O-])CC[C@@]1(O)[C@H](C)CC[C@H]2C(C)(C)CCC[C@@]21C; InChIKey BXBWAHVSCRSIHO-UEHSRLBXSA-K

Synonyms: (13E)-9-hydroxy-8alpha-labda-13-en-15-yl diphosphate; (2E)-5-[(1R,2R,4aS,8aS)-1-hydroxy-2,5,5,8a-tetramethyldecahydronaphthalen-1-yl]-3-methylpent-2-en-1-yl diphosphate

ChEBI 138232

Formed in:
- H2O + Geranylgeranyl diphosphate => peregrinol diphosphate (rxn53743)
Consumed in:
- peregrinol diphosphate => PPi + (13R)-9,13-epoxylabd-14-ene (rxn53715)
- H2O + peregrinol diphosphate => PPi + viteagnusin D (rxn55208)
- peregrinol diphosphate => PPi + labd-13(16),14-diene-9-ol (rxn55209)